Oxytocin (OXT) binding to its receptor OXTR indirectly inhibits corticotropin release (Human).
Organism: Homo sapiens
Type: Gene Ontology causal activity model
Gene products: CRH, CRHBP, GNAQ, OXT, OXTR

Steps, upstream to downstream:
1. neurohypophyseal hormone activity, enabled by OXT [direct assay: PMID 15931222]
   input: OXTR [PMID 35241813]
   occurs in: extracellular region [GO_REF:0000024]
   part of: social behavior [PMID 15931222]
   directly positively regulates (+) step 2 (OXTR oxytocin receptor activity) [direct assay: PMID 15931222]

2. oxytocin receptor activity, enabled by OXTR [direct assay: PMID 35241813]
   input: GNAQ [PMID 35241813]
   occurs in: plasma membrane [PMID 22069312]
   part of: phospholipase C-activating G protein-coupled receptor signaling pathway (part of social behavior) [PMID 35241813]
   directly positively regulates (+) step 3 (GNAQ G protein activity) [direct assay: PMID 35241813]

3. G protein activity, enabled by GNAQ [direct assay: PMID 37991948]
   occurs in: cytoplasmic side of plasma membrane [PMID 19001095]
   part of: phospholipase C-activating G protein-coupled receptor signaling pathway [PMID 37991948]
   indirectly positively regulates (+) step 4 (CRHBP receptor ligand inhibitor activity) [sequence similarity: GO_REF:0000024]

4. receptor ligand inhibitor activity, enabled by CRHBP [direct assay: PMID 1846945]
   input: CRH [PMID 1846945]
   occurs in: extracellular region [PMID 1846945]
   part of: negative regulation of corticotropin secretion [PMID 1846945]